HutC regulon
Citrobacter koseri ATCC BAA-895, RegPrecise 3

Biological process: Histidine utilization
Effector: cis-Urocanic acid
Regulator family: GntR/Others
Regulator locus tag: CKO_02358
Regulog: HutC - Enterobacteriales
Regulator type: Transcription factor
Regulation mode: repressor
Size: 12 genes in 3 operons
Method: comparative genomics reconstruction; positions are relative to the first gene's start codon

Regulated operons:
- hutU-hutH. Site: CAAGTTGTATAGACAAGTAT at -61 (score 5.3). Genes: hutU (CKO_02357): Urocanate hydratase (EC 4.2.1.49); hutH (CKO_02356): Histidine ammonia-lyase (EC 4.3.1.3).
- hutI-hutG2-hutC. Site: ATAAATGTATAGACAACCCA at -29 (score 4.7). Genes: hutI (CKO_02360): Imidazolonepropionase (EC 3.5.2.7); hutG2 (CKO_02359): Formiminoglutamase (EC 3.5.3.8); hutC (CKO_02358): Histidine utilization repressor, GntR family.
- COG1732 (OpuBC)-hutH2-COG1174 (OpuBB)-COG1174 (OpuBB)-COG1125 (OpuBA)-COG2423-COG3221 (PhnD). Site: TGGTTTGTATATACAAGTAA at -50 (score 6). Genes: COG1732 (OpuBC) (CKO_02925): ABC proline/glycine/betaine transporter, periplasmic binding domain; hutH2 (CKO_02926): Histidine ammonia-lyase (EC 4.3.1.3); COG1174 (OpuBB) (CKO_02927): ABC proline/glycine/betaine transporter, permease component; COG1174 (OpuBB) (CKO_02928): ABC proline/glycine/betaine transporter, permease component; COG1125 (OpuBA) (CKO_02929): ABC proline/glycine/betaine transporter, ATPase component; COG2423 (CKO_02930): Predicted ornithine cyclodeaminase, mu-crystallin homolog (EC 4.3.1.12); COG3221 (PhnD) (CKO_02931): ABC phosphate/phosphonate transporter, periplasmic binding component.
